a butanoyl-[acp domain within a fatty acid synthase] (cpd48634) in ModelSEED biochemistry

formula C18H32N3O9PR2S, charge 0; SMILES *[NH2+][C@@H](COP(=O)([O-])OCC(C)(C)[C@@H](O)C(=O)NCCC(=O)NCCSC(=O)CCC)C(*)=O

MetaCyc Butanoyl-TYPE-I-FAS-ACPs

Consumed in:
- H+ + Malonyl-CoA + a butanoyl-[acp domain within a fatty acid synthase] <=> CoA + CO2 + a 3-oxohexanoyl-[acp domain within a fatty acid synthase] (rxn57399)
- NADP + a butanoyl-[acp domain within a fatty acid synthase] <=> NADPH + H+ + a (2E)-but-2-enoyl-[acp domain within a fatty acid synthase] (rxn58020)